YEF3 (SGD:S000004239)
GO-CAM causal activity model. Organism: Saccharomyces cerevisiae S288C.

Annotated activities:
- YEF3 has ATP hydrolysis activity [mutant phenotype: PMID 16954224]
- YEF3 acts in translational termination [direct assay: PMID 20534490]
- YEF3 acts in translational elongation [mutant phenotype: PMID 19666721]
- YEF3 has translation elongation factor activity [direct assay: PMID 2670939]
Other statements:
- YEF3 (located in cytoplasmic stress granule) [direct assay: PMID 23451152]
- YEF3 (located in cytoplasmic stress granule) [high throughput direct assay: PMID 26777405]
- YEF3 (located in cytosolic ribosome) [direct assay: PMID 19666721]
- YEF3 (located in ribosome) [direct assay: PMID 9553076]